enabled by ptger3 Drer
Organism: Danio rerio
Type: Gene Ontology causal activity model

Activities:
1. activity of ptger3 [PMID 31114004]
   part of: lymphatic endothelial cell differentiation [PMID 31114004]

Gene products: ptger3